Text mining of the figure suggests these Homo sapiens genes: WDTC1

Caption: The possible carotenoid biosynthetic pathway of Neurospora crassa. The gene products/enzymes responsible for each enzymatic reaction are indicated. Site of chemical changes from precursor molecules are shaded. Molecular groups that distinguish xanthophylls from carotenes are marked with red circles. The pigments found in N. intermedia N-1 are presented in boxes
Paper: Filamentous ascomycetes fungi as a source of natural pigments. Rebecca Gmoser, et al. Fungal Biol Biotechnol. 2017;4:4. PMC5611665, Fig. 4
Pathway figure: The possible carotenoid biosynthetic pathway of Neurospora crassa
